Candidate Homo sapiens genes, from OCR of the figure and alias matching: TRAF6, CYLD, TAB3, TAB2

Caption: Schematic diagram of the regulation of NF-kB activation by ubiquitin ligases and DUBs. IL-1β activates the ubiquitin E3 ligase TRAF6, TRAF6 cooperated with the E2 enzyme Ubc13-Uev1A to synthesize K63 polyubiquitin chains and add them to the TAB2 subunit of the TGF-β activated kinase 1 (TAK1) kinase complex, which results in TAK1 activation. TAK1 then phosphorylates IκKβ. Phosphorylated IκB is subsequently ubiquitinated and degraded by 26S proteasome, thus allowing NF-κB to translocate to the nucleus, and the NF-κB pathway is activated. Deubiquitinases such as A20 and CYLD inhibit the activation of the NF-κB pathway.
Paper: Ubiquitination of Nonhistone Proteins in Cancer Development and Treatment. Xiuzhen Zhang, et al. Front Oncol. 2020;10:621294. PMC7905169, Figure 3
Pathway figure: Regulation of NF-kB activation by ubiquitin ligases and DUBs
